BMP6: pathway-derived functional interactions
Reactome functional interaction network. Organism: Homo sapiens.

BMP6 acts on [activation] SMAD1, SMAD5.
BMP6 is acted on by [expression control] CTCF, EP300.
BMP6 is functionally linked, without direction, to [same complex, shared input] AHSG, BMPR1A, BMPR1B, BMPR2.
BMP6 is functionally linked, without direction, to [shared input] BAMBI.